EC 2.4.99.23: lipopolysaccharide heptosyltransferase I

Reaction catalysed:
- an alpha-Kdo-(2->4)-alpha-Kdo-(2->6)-lipid A + ADP-L-glycero-beta-D-manno-heptose = an L-alpha-D-Hep-(1->5)-[alpha-Kdo-(2->4)]-alpha-Kdo-(2->6)-lipid A + ADP + H(+)
Other names: heptosyltransferase I
Comments:
- The enzyme catalyzes a glycosylation step in the biosynthesis of the inner core oligosaccharide of the lipopolysaccharide (endotoxin) of many Gram-negative bacteria.
Class: Transferases (EC 2.-.-.-) > Glycosyltransferases (EC 2.4.-.-) > Transferring other glycosyl groups (EC 2.4.99.-)
Rhea reactions: alpha-Kdo-(2->4)-alpha-Kdo-(2->6)-lipid A (E. coli) + ADP-L-glycero-beta-D-manno-heptose = L-alpha-D-Hep-(1->5)-[alpha-Kdo-(2->4)]-alpha-Kdo-(2->6)-lipid A (E. coli) + ADP + H(+) (RHEA:28402); an alpha-Kdo-(2->4)-alpha-Kdo-(2->6)-lipid A + ADP-L-glycero-beta-D-manno-heptose = an L-alpha-D-Hep-(1->5)-[alpha-Kdo-(2->4)]-alpha-Kdo-(2->6)-lipid A + ADP + H(+) (RHEA:74067)
Pathways recorded on its proteins:
- Bacterial outer membrane biogenesis; LPS core biosynthesis (5)

Swiss-Prot proteins (5 in 5 organisms):
- Campylobacter coli: waaC (O87333)
- Escherichia coli (strain K12): waaC (P24173)
- Escherichia coli O18:K1:H7 (strain RS218 / NMEC): waaC (P0DX54)
- Pseudomonas aeruginosa (strain ATCC 15692 / DSM 22644 / CIP 104116 / JCM 14847 / LMG 12228 / 1C / PRS 101 / PAO1): waaC (Q9HUF5)
- Salmonella typhimurium (strain LT2 / SGSC1412 / ATCC 700720): waaC (P26469)
